Type: protein
Organism: Homo sapiens

Targets:
- [this protein] up-regulates MEF2C (indirect). PMID 11062529
- [this protein] is a component of Calcineurin (complex). PMID 14623295
- [this protein] up-regulates the activity of BAD by dephosphorylation at Ser75, Ser99. PMID 10195903
- [this protein] up-regulates the activity of DNM1L by dephosphorylation at Ser637. PMID 18838687
- [this protein] up-regulates NFATC1 by dephosphorylation. PMID 15276472, PMID 14722106, PMID 21880741
- [this protein] up-regulates the activity of NFATC1 by dephosphorylation. PMID 23015147
- [this protein] up-regulates the activity of NFATC2 by dephosphorylation at Ser180, Ser274, Ser326, Ser280, Ser171, Ser175, Ser172, Ser268, Ser168, Ser276, Ser213, Ser217, Ser221, Ser174, Ser177. PMID 11030334
- [this protein] up-regulates NFATC2 by dephosphorylation. PMID 18676376, PMID 21880741
- [this protein] up-regulates NFATC3 by dephosphorylation. PMID 21880741
- [this protein] up-regulates NFATC4 by dephosphorylation. PMID 21880741
- [this protein] down-regulates FLNA by dephosphorylation at Ser2152. PMID 16442073
- [this protein] acts, with unknown effect, on DNM2 by dephosphorylation at Ser764. PMID 20496096
- [this protein] acts, with unknown effect, on PPP1R1A by dephosphorylation at Ser67. PMID 11278334
- [this protein] up-regulates NFATC2 by relocalization. PMID 11062529
- [this protein] increases the expression of IL6 by transcriptional regulation (indirect). PMID 18177723

Regulator: PPP3CA
Identifier: Q08209
Protein name: Protein phosphatase 3 catalytic subunit alpha